MNXR168664: reaction in the MetaNetX namespace

Reaction: (9Z)-octadecenoate (MNXM1364393) + N-(5Z,8Z,11Z,14Z-eicosatetraenoyl)-sn-glycero-3-phosphoethanolamine (MNXM146179) + H(+) (MNXM1) = N-(5Z,8Z,11Z,14Z-eicosatetraenoyl)-1-(9Z-octadecenoyl)-sn-glycero-3-phosphoethanolamine (MNXM146040) + H2O (WATER)
Mass and charge balanced.
Compounds:
- (9Z)-octadecenoate (MNXM1364393; chebi:30823), C18H33O2, charge -1, SMILES CCCCCCCC/C=C\CCCCCCCC(=O)[O-]
- N-(5Z,8Z,11Z,14Z-eicosatetraenoyl)-sn-glycero-3-phosphoethanolamine (MNXM146179; chebi:85230), C25H43NO7P, charge -1, SMILES CCCCC/C=C\C/C=C\C/C=C\C/C=C\CCCC(=O)NCCOP(=O)([O-])OC[C@H](O)CO
- H(+) (MNXM1; mnx:PROTON), H, charge 1, SMILES [H+]
- N-(5Z,8Z,11Z,14Z-eicosatetraenoyl)-1-(9Z-octadecenoyl)-sn-glycero-3-phosphoethanolamine (MNXM146040; chebi:85223), C43H75NO8P, charge -1, SMILES CCCCC/C=C\C/C=C\C/C=C\C/C=C\CCCC(=O)NCCOP(=O)([O-])OC[C@H](O)COC(=O)CCCCCCC/C=C\CCCCCCCC
- H2O (WATER; mnx:WATER), H2O, charge 0, SMILES [H]O[H]

The same reaction in each source database:
- Rhea 45400: N-(5Z,8Z,11Z,14Z-eicosatetraenoyl)-1-(9Z-octadecenoyl)-sn-glycero-3-phosphoethanolamine + H2O = N-(5Z,8Z,11Z,14Z-eicosatetraenoyl)-sn-glycero-3-phosphoethanolamine + (9Z)-octadecenoate + H(+)
